D-Glutamine (cpd00610) in ModelSEED biochemistry

formula C5H10N2O3, charge 0, mass 146.0; SMILES NC(=O)CC[C@@H]([NH3+])C(=O)[O-]; InChIKey ZDXPYRJPNDTMRX-GSVOUGTGSA-N

Synonyms: (2R)-5-amino-2-ammonio-5-oxopentanoate; (2R)-5-amino-2-azaniumyl-5-oxopentanoate; D-2-Aminoglutaramic acid; glutamide

KEGG C00819; MetaCyc GLUTAMIDE; ChEBI 58000

Formed in:
- L-Glutamine <=> D-Glutamine (rxn00417, EC 5.1.1.10)
Consumed in:
- H2O + D-Glutamine => NH3 + D-Glutamate (rxn01153, EC 3.5.1.2, 3.5.1.35)
- D-Glutamine <=> H+ + D-Glutamyl-peptide (rxn06283)
- D-Glutamine + D-Glutamyl-peptide <=> NH3 + H+ + 5-Glutamyl-D-glutamyl-peptide (rxn06555, EC 2.3.2.1)
- D-Glutamine + D-Glutamyl-peptide <=> NH3 + 5-D-Glutamyl-D-glutamyl-peptide (rxn11586, EC 2.3.2.1)
- D-Glutamine + D-GLUTAMYL-PEPTIDE <=> NH3 + 5-GLUTAMYL-D-GLUTAMYL-PEPTIDE (rxn17488, EC 2.3.2.1)
- D-Glutamate + D-Glutamine <=> NH3 + gamma-glutamyl-D-glutamate (rxn19370, EC 2.3.2.1)
- D-Glutamine + D-GLUTAMYL-PEPTIDE <=> NH3 (rxn44230)